Benzoate degradation in Arabidopsis thaliana
Subsystem of Published model iRS1597, a genome-scale metabolic model of Arabidopsis thaliana. It holds 5 reactions and 3 genes.
The model file names no subsystems; reactions are grouped by the subsystem or pathway that their identifiers have in BiGG, VMH, KEGG or MetaCyc, so a group may be only a fragment of its pathway.

reaction | equation | compartment | EC | gene rule | PMID
(S)-3-Hydroxybutanoyl-CoA:NADP+ oxidoreductase | NADPH + H+ + Acetoacetyl-CoA ⇌ NADP+ + (S)-3-Hydroxybutanoyl-CoA | cytoplasm | - | AT3G15290 | -
4-oxalocrotonate tautomerase | 2-Hydroxymuconate → (Z)-5-Oxohex-2-enedioate | cytoplasm | - | - | -
R04223_c | CO2 + 4-Hydroxy-2-oxopentanoate → H2O + H+ + (Z)-5-Oxohex-2-enedioate | cytoplasm | - | AT4G09520 | -
dicarboxylate 3oxoacyl-coa thiolase (c7:0) | CoA + 3-Oxopimeloyl-CoA → Acetyl-CoA + Glutaryl-CoA | cytoplasm | - | CTF7 | -
Glutaryl-CoA:(acceptor) 2,3-oxidoreductase | Hydrogen-acceptor + Glutaryl-CoA → Hydrogen-donor + Glutaconyl-1-CoA | cytoplasm | - | - | -